SOCS2-AS1 (Homo sapiens): relations recorded in Comparative Toxicogenomics Database

SOCS2-AS1 is affected by acrylamide [PMID 32763439]; entinostat [PMID 27188386]; leflunomide [PMID 28988120]; mono(2-ethyl-5-hydroxyhexyl) phthalate [PMID 29385630]; mono(2-ethylhexyl) phthalate [PMID 29385630]; propofol [PMID 35238236]; sodium arsenite [PMID 25493608].